One subsystem of iAM_Pk459, a genome-scale metabolic model of Plasmodium knowlesi strain H: 1 reaction.
The model file names no subsystems; reactions are grouped by the subsystem or pathway that their identifiers have in BiGG, VMH, KEGG or MetaCyc, so a group may be only a fragment of its pathway.

1. HCO3 equilibration reaction, EC 4.2.1.1
   CO2 + H2O <=> H+ + Bicarbonate  (cytosol)
   Rhea 10749, 10748; KEGG R10092, R00132; MetaNetX MNXR100482

Subsystem: Butanoate metabolism